Caption: HIF-1α-Targeted Nanotherapeutic Strategies for Organ-Specific cGVHD Intervention. This schematic delineates a multidimensional nanotherapeutic approach targeting HIF-1α in cGVHD. Seven distinct targeting modalities are presented: HIF-1α siRNA delivery, antioxidative nanotherapy, HSP90 inhibition, HDAC inhibition, p300 interference, HRE binding blockade, and phytochemical-based therapy. Collectively, these constitute integrated nano-platforms engineered for HIF-1α gene silencing, enhanced proteasomal degradation, or transcriptional inhibition. An intelligent nanodelivery system-employing diverse nanocarriers (e.g., liposomes, extracellular vesicles, metal-organic frameworks)-facilitates hypoxia-responsive drug release, receptor-mediated targeted delivery, and enhanced biodistribution. This system enables organ-specific precision low-toxicity interventions for cGVHD-affected tissues, including liver (GLUT1-mediated hypoxic siRNA delivery), eyes (Targeting retinal vascular endothelial cells), lungs (Hypoxia-responsive siRNA release), joints/muscles (Reprogramming macrophages and inhibiting PI3K/AKT/HIF-1α pathway), oral mucosa (Blocking HIF-1α/p300 interaction), skin (Inhibiting HSP90 to attenuate fibrotic change), kidneys (Reducing TGF-β1 and CTGF expression), gastrointestinal tract (Modulating ROS/HIF-1α axis), bone marrow (Modulating HIF-1α through p300 targeting), and thymus (Interfering with HIF-1α/HRE binding)
Paper: Targeting hypoxia-inducible factor 1α in chronic graft-versus-host disease to enhance graft-versus-leukemia responses: implications for nanotherapeutics. Yimin Wang, et al. Front Immunol. 2025;16(NA). PMC12336039, F3
Pathway figure: HIF-1Alpha-Targeted Nanotherapeutic Strategies for Organ-Specific cGVHD Intervention
